Pathway: tRNA modification
Organism: Salmonella schwarzengrund (strain CVM19633)

Class: tRNA modification

Member: tRNA-cytidine(32) 2-sulfurtransferase, gene ttcA (SeSA_A1777), UniProt B4TWA6, EC 2.8.1.-
  cytidine(32) in tRNA + S-sulfanyl-L-cysteinyl-[cysteine desulfurase] + AH2 + ATP => 2-thiocytidine(32) in tRNA + L-cysteinyl-[cysteine desulfurase] + A + AMP + diphosphate + H(+) [RHEA:57048]
  Cofactors: Mg(2+), [4Fe-4S] cluster
  Location: Cytoplasm
  Function: Catalyzes the ATP-dependent 2-thiolation of cytidine in position 32 of tRNA, to form 2-thiocytidine (s(2)C32). The sulfur atoms are provided by the cysteine/cysteine desulfurase (IscS) system.
  Evidence for the pathway: by sequence model
